A mathematical model

Compartments: IC; EC; CM

Species
- Activated [CM]: symbol EA_pi3k_CM; initial 0.000725
- Activated [CM]: symbol EA_pten_CM; initial 0.268508
- PIP2_CM [CM]: initial 1000
- R_CM [CM]: initial 67.3077
- I_pten_IC [IC]: initial 0.0993274
- IA_pten_IC [IC]: initial 0.0002653
- PTENA_CM [CM]: initial 1.07963
- I_pi3k_IC [IC]: initial 0.0999928
- IA_pi3k_IC [IC]: initial 7.25e-06
- PIP3_CM [CM]: initial 1
- BS_pi3k_CM [CM]: initial 90.044
- BSA_pi3k_CM [CM]: initial 9.05567
- S_CM [CM]: initial 2.69231
- BSA_pten_CM [CM]: initial 10.8727
- BS_pten_CM [CM]: initial 88.049
- PTEN_IC [IC]: initial 0.0993106
- PI3K_IC [IC]: initial 0.0994233
- L_EC [EC]: initial (0.001 + (0.999 * (t >= 20.0)))
- Not Activated [CM]: symbol E_pi3k_CM; initial 99.9993
- Not Activated [CM]: symbol E_pten_CM; initial 99.7315
- PI3KA_CM [CM]: initial 0.900376

Reactions
1. R3: I_pten_IC [IC] <=> IA_pten_IC [IC]
   modifier: S_CM [CM] (raises the rate)
   rate = ((kf_3 * I_pten_IC * S_CM) - (kr_3 * IA_pten_IC))
   with kr_3 = 30 molecules.um-2.uM-1.s-1, kf_3 = 0.03 uM-1.s-1
   in CM
2. R8: BSA_pi3k_CM [CM] + PI3K_IC [IC] <=> PI3KA_CM [CM]
   rate = (((kf_8 * BSA_pi3k_CM) * PI3K_IC) - (kr_8 * PI3KA_CM))
   with kf_8 = 1 s-1.uM-1, kr_8 = 1 s-1
   in CM
3. R2: Not Activated [CM] (E_pi3k_CM) <=> Activated [CM] (EA_pi3k_CM)
   modifier: S_CM [CM] (raises the rate)
   rate = ((kf_2 * E_pi3k_CM * S_CM * S_CM) - (kr_2 * EA_pi3k_CM))
   with kr_2 = 2 s-1, kf_2 = 2e-06 1.0E-24 m4.item-2.s-1
   in CM
4. R0: R_CM [CM] + L_EC [EC] <=> S_CM [CM]
   rate = (((kf_0 * R_CM) * L_EC) - (kr_0 * S_CM))
   with kf_0 = 15.6 s-1.uM-1, kr_0 = 0.39 s-1
   in CM
5. R4: I_pi3k_IC [IC] <=> IA_pi3k_IC [IC]
   modifier: S_CM [CM] (raises the rate)
   rate = ((kf_4 * I_pi3k_IC * S_CM * S_CM) - (kr_4 * IA_pi3k_IC))
   with kf_4 = 0.0008 1.0E-9 m5.item-1.mol-1.s-1, kr_4 = 80 molecules.um-2.uM-1.s-1
   in CM
6. R5: BS_pten_CM [CM] <=> BSA_pten_CM [CM]
   modifiers: IA_pten_IC [IC] (raises the rate), Activated [CM] (EA_pten_CM) (lowers the rate)
   rate = ((kf_5 * IA_pten_IC * BS_pten_CM) - (kr_5 * EA_pten_CM * BSA_pten_CM))
   with kf_5 = 1000 uM-1.s-1, kr_5 = 8 um2.molecules-1.s-1
   in CM
7. R9: PIP2_CM [CM] <=> PIP3_CM [CM]
   modifiers: PI3KA_CM [CM] (raises the rate), PTENA_CM [CM] (lowers the rate)
   rate = ((kf_9 * PIP2_CM * PI3KA_CM) - (kr_9 * PIP3_CM * PTENA_CM))
   with kr_9 = 10 um2.molecules-1.s-1, kf_9 = 0.01 um2.molecules-1.s-1
   in CM
8. R6: BS_pi3k_CM [CM] <=> BSA_pi3k_CM [CM]
   modifiers: Activated [CM] (EA_pi3k_CM) (raises the rate), IA_pi3k_IC [IC] (lowers the rate)
   rate = ((kf_6 * BS_pi3k_CM * EA_pi3k_CM) - (kr_6 * BSA_pi3k_CM * IA_pi3k_IC))
   with kf_6 = 1 um2.molecules-1.s-1, kr_6 = 1000 uM-1.s-1
   in CM
9. R7: BSA_pten_CM [CM] + PTEN_IC [IC] <=> PTENA_CM [CM]
   rate = (((kf_7 * BSA_pten_CM) * PTEN_IC) - (kr_7 * PTENA_CM))
   with kf_7 = 1 s-1.uM-1, kr_7 = 1 s-1
   in CM
10. R1: Not Activated [CM] (E_pten_CM) <=> Activated [CM] (EA_pten_CM)
   modifier: S_CM [CM] (raises the rate)
   rate = ((kf_1 * E_pten_CM * S_CM) - (kr_1 * EA_pten_CM))
   with kr_1 = 0.05 s-1, kf_1 = 5e-05 um2.molecules-1.s-1
   in CM

This is Ma et al 2004 - mutant behavior (Virtual Cell model, repository virtualcell/vcdb).



Ma L, Janetopoulos C, Yang L, Devreotes PN, Iglesias PA. 2004. Two Complementary, Local Excitation, Global Inhibition Mechanisms Acting in Parallel Can Explain the Chemoattractant-Induced Regulation of PI(3,4,5)P3 Response in Dictyostelium Cells. Biophys. J. 87: 3764